# Fluoroacetyl-CoA
KEGG compound C19775
Also called: Fluoroacetyl-coenzyme A

Properties:
  Formula: C23H37FN7O17P3S
  Exact mass: 827.1164
  Mol weight: 827.56

Reactions:
  Fluoroacetyl-CoA + H2O <=> Fluoroacetate + CoA (R09643, EC 3.1.2.29)

Cross-references:
  CAS: 485-13-2
  PubChem: 135626242
